Type: protein
Organism: Homo sapiens

Curated causal relations that act on it:
- (R)-adrenaline (small molecule) up-regulates the activity of [this protein] by chemical activation.
  Evidence (PMID 7651358; Cricetulus griseus, CHO cell): Membrane preparations from CHO cells stably transfected with the cloned human a1-AR genes showed saturable binding of ['251]HEAT; Bm,,ı values were 1.3 ± 0.2, 5.5 ± 0.1, and 1.1 ± 0.1 pmol/mg of protein, with Kd values of 110 ± 21, 60 ± 1, and 300 ± 26 ıM (three experiments each), for the ala-, alb-, and ald-ARS, respectively. The potencies of a1-AR agonists and antagonists at the cloned human a1-ARs are shown in Table 1.
- (R)-noradrenaline (small molecule) up-regulates the activity of [this protein] by chemical activation.
  Evidence (PMID 7651358; Cricetulus griseus, CHO cell): Membrane preparations from CHO cells stably transfected with the cloned human a1-AR genes showed saturable binding of ['251]HEAT; Bm,,ı values were 1.3 ± 0.2, 5.5 ± 0.1, and 1.1 ± 0.1 pmol/mg of protein, with Kd values of 110 ± 21, 60 ± 1, and 300 ± 26 ıM (three experiments each), for the ala-, alb-, and ald-ARS, respectively. The potencies of a1-AR agonists and antagonists at the cloned human a1-ARs are shown in Table 1.
  Evidence (PMID 31160049; Homo sapiens, HEK-293A cell; Ligand-GPCR dataset): Here we systematically quantified ligand-induced interactions between 148 GPCRs and all 11 unique G alpha subunit C-termini. For each receptor, we probed chimeric G alpha subunit activation via a transforming growth factor-alpha (TGF alpha) shedding response in HEK293 cells lacking endogenous Gq/11- and G12/13- signaling.   We defined positive coupling if any member of the subfamily scored LogRAi ≥ -1 and negative coupling if all of the members scored LogRAi < -1 (Figure 3A-B). ROC analysis gives AUC = 0.78 (Figure S4A) when considering high-confidence known coupling data and suggested a threshold of LogRAi ≥ -1.0 for defining true couplings.   The score associated to this interaction has a LogRAi ≥ -1.0.
- (S)-adrenaline (small molecule) up-regulates the activity of [this protein] by chemical activation.
  Evidence (PMID 7651358; Cricetulus griseus, CHO cell): Membrane preparations from CHO cells stably transfected with the cloned human a1-AR genes showed saturable binding of ['251]HEAT; Bm,,ı values were 1.3 ± 0.2, 5.5 ± 0.1, and 1.1 ± 0.1 pmol/mg of protein, with Kd values of 110 ± 21, 60 ± 1, and 300 ± 26 ıM (three experiments each), for the ala-, alb-, and ald-ARS, respectively. The potencies of a1-AR agonists and antagonists at the cloned human a1-ARs are shown in Table 1.
- methoxamine (chemical) up-regulates the activity of [this protein] by chemical activation.
  Evidence (PMID 7651358; Cricetulus griseus, CHO cell): Membrane preparations from CHO cells stably transfected with the cloned human a1-AR genes showed saturable binding of ['251]HEAT; Bm,,ı values were 1.3 ± 0.2, 5.5 ± 0.1, and 1.1 ± 0.1 pmol/mg of protein, with Kd values of 110 ± 21, 60 ± 1, and 300 ± 26 ıM (three experiments each), for the ala-, alb-, and ald-ARS, respectively. The potencies of a1-AR agonists and antagonists at the cloned human a1-ARs are shown in Table 1.
- oxymetazoline (chemical) up-regulates the activity of [this protein] by chemical activation.
  Evidence (PMID 7651358; Cricetulus griseus, CHO cell): Membrane preparations from CHO cells stably transfected with the cloned human a1-AR genes showed saturable binding of ['251]HEAT; Bm,,ı values were 1.3 ± 0.2, 5.5 ± 0.1, and 1.1 ± 0.1 pmol/mg of protein, with Kd values of 110 ± 21, 60 ± 1, and 300 ± 26 ıM (three experiments each), for the ala-, alb-, and ald-ARS, respectively. The potencies of a1-AR agonists and antagonists at the cloned human a1-ARs are shown in Table 1.
- (4S)-2,6-dimethyl-4-(3-nitrophenyl)-1,4-dihydropyridine-3,5-dicarboxylic acid O5-[3-(4,4-diphenyl-1-piperidinyl)propyl] ester O3-methyl ester (chemical) down-regulates the activity of [this protein] by chemical inhibition.
  Evidence (PMID 7651358; Cricetulus griseus, CHO cell): Membrane preparations from CHO cells stably transfected with the cloned human a1-AR genes showed saturable binding of ['251]HEAT; Bm,,ı values were 1.3 ± 0.2, 5.5 ± 0.1, and 1.1 ± 0.1 pmol/mg of protein, with Kd values of 110 ± 21, 60 ± 1, and 300 ± 26 ıM (three experiments each), for the ala-, alb-, and ald-ARS, respectively. The potencies of a1-AR agonists and antagonists at the cloned human a1-ARs are shown in Table 1.
- 8-[2-[4-(2-methoxyphenyl)-1-piperazinyl]ethyl]-8-azaspiro[4.5]decane-7,9-dione (chemical) down-regulates [this protein] by chemical inhibition.
  Evidence (Other; Homo sapiens; Selleck)
- N-(2,3-dihydro-1,4-benzodioxin-2-ylmethyl)-2-(2,6-dimethoxyphenoxy)ethanamine (chemical) down-regulates the activity of [this protein] by chemical inhibition.
  Evidence (PMID 7651358; Cricetulus griseus, CHO cell): Membrane preparations from CHO cells stably transfected with the cloned human a1-AR genes showed saturable binding of ['251]HEAT; Bm,,ı values were 1.3 ± 0.2, 5.5 ± 0.1, and 1.1 ± 0.1 pmol/mg of protein, with Kd values of 110 ± 21, 60 ± 1, and 300 ± 26 ıM (three experiments each), for the ala-, alb-, and ald-ARS, respectively. The potencies of a1-AR agonists and antagonists at the cloned human a1-ARs are shown in Table 1.
- phentolamine (chemical) down-regulates the activity of [this protein] by chemical inhibition.
  Evidence (PMID 7651358; Cricetulus griseus, CHO cell): Membrane preparations from CHO cells stably transfected with the cloned human a1-AR genes showed saturable binding of ['251]HEAT; Bm,,ı values were 1.3 ± 0.2, 5.5 ± 0.1, and 1.1 ± 0.1 pmol/mg of protein, with Kd values of 110 ± 21, 60 ± 1, and 300 ± 26 ıM (three experiments each), for the ala-, alb-, and ald-ARS, respectively. The potencies of a1-AR agonists and antagonists at the cloned human a1-ARs are shown in Table 1.
- prazosin (chemical) down-regulates the activity of [this protein] by chemical inhibition.
  Evidence (PMID 7651358; Cricetulus griseus, CHO cell): Membrane preparations from CHO cells stably transfected with the cloned human a1-AR genes showed saturable binding of ['251]HEAT; Bm,,ı values were 1.3 ± 0.2, 5.5 ± 0.1, and 1.1 ± 0.1 pmol/mg of protein, with Kd values of 110 ± 21, 60 ± 1, and 300 ± 26 ıM (three experiments each), for the ala-, alb-, and ald-ARS, respectively. The potencies of a1-AR agonists and antagonists at the cloned human a1-ARs are shown in Table 1.
- silodosin (chemical) down-regulates [this protein] by chemical inhibition.
  Evidence (Other; Homo sapiens; Selleck)
- silodosin (chemical) down-regulates the activity of [this protein] by chemical inhibition.
  Evidence (PMID 7651358; Cricetulus griseus): Membrane preparations from CHO cells stably transfected with the cloned human a1-AR genes showed saturable binding of ['251]HEAT; Bm,,ı values were 1.3 ± 0.2, 5.5 ± 0.1, and 1.1 ± 0.1 pmol/mg of protein, with Kd values of 110 ± 21, 60 ± 1, and 300 ± 26 ıM (three experiments each), for the ala-, alb-, and ald-ARS, respectively. The potencies of a1-AR agonists and antagonists at the cloned human a1-ARs are shown in Table 1.
- tamsulosin (chemical) down-regulates the activity of [this protein] by chemical inhibition.
  Evidence (PMID 7651358; Cricetulus griseus): Membrane preparations from CHO cells stably transfected with the cloned human a1-AR genes showed saturable binding of ['251]HEAT; Bm,,ı values were 1.3 ± 0.2, 5.5 ± 0.1, and 1.1 ± 0.1 pmol/mg of protein, with Kd values of 110 ± 21, 60 ± 1, and 300 ± 26 ıM (three experiments each), for the ala-, alb-, and ald-ARS, respectively. The potencies of a1-AR agonists and antagonists at the cloned human a1-ARs are shown in Table 1.
- terazosin (chemical) down-regulates the activity of [this protein] by chemical inhibition.
  Evidence (PMID 9379432; Homo sapiens, smooth muscle): Pharmacological management of benign prostatic hyperplasia (BPH) has most successfully been achieved by administration of α1 antagonists, which function via relaxation of prostatic smooth muscle. Terazosin2 (2), doxazosin3 (3), and alfuzosin4 (4), agents currently approved for this indication

Regulated entity: ADRA1A
Identifier: P35348
Protein name: Alpha-1A adrenergic receptor